Organism: Homo sapiens
Source: CORUM
Cell line: HEK293 cells
Purification: coimmunoprecipitation
Reference: PMID 31620128

Subunits (2):
- CRBN (cereblon): Protein cereblon
- ECSIT (ECSIT signaling integrator): Evolutionarily conserved signaling intermediate in Toll pathway, mitochondrial

Complex: CRBN-ECSIT complex
CRBN interrupts the association of evolutionarily conserved signaling intermediate in Toll pathways (ECSIT)-TNF-receptor associated factor 6 (TRAF6) complex, thereby inhibiting the ubiquitination of ECSIT, which plays a pivotal role for the production of mitochondrial reactive oxygen species (mROS).
Functions: defense response to bacterium; reactive oxygen species metabolic process
